VvCCD-mediated cleavage of members of the carotenoid biosynthetic pathway.The cleavage of tested members of the carotenoid biosynthetic pathway is shown together with the volatile apocarotenoids produced
Functional characterisation of three members of the Vitis vinifera L. carotenoid cleavage dioxygenase gene family. Justin G Lashbrooke, et al. BMC Plant Biol. 2013;13:156-156. PMC3854447, F6

VvCCD-mediated cleavage of members of the carotenoid biosynthetic pathway.The cleavage of tested members of the carotenoid biosynthetic pathway is shown together with the volatile apocarotenoids produced. The 5,6 (5’,6’) and 9,10 (9’,10’) double bond cleavage sites are indicated with a diagonal line (/) through the carotenoid backbone. The circled (light grey circle) double bonds represent an increase in desaturation of the carbon bonds that is required for substrate acceptance.
